Pathway: S-adenosylmethioninamine biosynthesis
Organism: Methanococcus vannielii (strain ATCC 35089 / DSM 1224 / JCM 13029 / OCM 148 / SB)

Class: Amine and polyamine biosynthesis

Sub-pathway: S-adenosylmethioninamine from S-adenosyl-L-methionine
Step 1 of 1: S-adenosylmethionine decarboxylase proenzyme, gene speH (Mevan_0895), UniProt A6UQM8, EC 4.1.1.50
  S-adenosyl-L-methionine + H(+) = S-adenosyl 3-(methylsulfanyl)propylamine + CO2 [RHEA:15981]
  Cofactors: pyruvate
  Evidence for the pathway: by sequence model
